Pathway: coenzyme A biosynthesis
Organism: Citrifermentans bemidjiense (strain ATCC BAA-1014 / DSM 16622 / JCM 12645 / Bem) (Geobacter bemidjiensis)

Class: Cofactor biosynthesis

Sub-pathway: CoA from (R)-pantothenate
Step 1 of 5: Type III pantothenate kinase, gene coaX (Gbem_2319), UniProt B5EF22, EC 2.7.1.33
  (R)-pantothenate + ATP = (R)-4'-phosphopantothenate + ADP + H(+) [RHEA:16373]
  Cofactors: NH4(+), K(+)
  Location: Cytoplasm
  Evidence for the pathway: by sequence model
Step 4 of 5: Phosphopantetheine adenylyltransferase, gene coaD (Gbem_1891), UniProt B5EB44, EC 2.7.7.3
  (R)-4'-phosphopantetheine + ATP + H(+) = 3'-dephospho-CoA + diphosphate [RHEA:19801]
  Cofactors: Mg(2+)
  Location: Cytoplasm
  Evidence for the pathway: by sequence model
